Reaction: Alanyl-Lysine-Threonine (MNXM744603) [side 1] = Alanyl-Lysine-Threonine (MNXM744603) [side 2]
Mass and charge balanced. Transport between compartments.

The same reaction in each source database:
- BiGG: Alanyl-Lysine-Threonine [model boundary] = Alanyl-Lysine-Threonine [extracellular]

Names: Exchange of AlaLysThr

Source identifiers: BiGG EX_alalysthr_e
MetaNetX MNXR156677
